Curated chemical-gene interactions, Comparative Toxicogenomics Database
Organism: Phalacrocorax carbo

The compound results in increased expression of mRNA:
- CYP1A4, CYP1A5 (PMID 16679348)

Compound: 1,2,3,4,6,7,8-heptachlorodibenzodioxin (MeSH C046839)
